Elovl5 (Very long chain fatty acid elongase 5, Q920L7), Rattus norvegicus

Lipid metabolism enzyme curated in SwissLipids (SLP:000000274). Curated reactions: 2.

1. malonyl-CoA + (5Z,8Z,11Z,14Z)-eicosatetraenoyl-CoA + H+ => 3-oxo-(7Z,10Z,13Z,16Z)-docosatetraenoyl-CoA + CO2 + CoA (RHEA:36476)
2. (5Z,8Z,11Z,14Z,17Z)-eicosapentaenoyl-CoA + malonyl-CoA + H+ => CO2 + CoA + 3-oxo-(7Z,10Z,13Z,16Z,19Z)-docosapentaenoyl-CoA (RHEA:36484)